# scavenger
Organism: Homo sapiens
Source: HGNC, functional category of intercellular communication
Parent category: receptor

Members (23):
1. AGER, CD14, CD163, CD163L1, CD207, CD209, CD36, CD68, CLEC7A, COLEC12, CXCL16, LY75, MARCO, MEGF10, MRC1, MSR1, OLR1, SCARA5, SCARB1, SCARF1, SCARF2, STAB1, STAB2